LAS1L: pathway-derived functional interactions
Reactome functional interaction network. Organism: Homo sapiens.

- LAS1L acts on [activation, same complex, shared input] PELP1, SENP3, TEX10, WDR18.
- LAS1L is acted on by [activation] C1D, DIS3, ERI1, EXOSC10, ISG20L2, MPHOSPH6, MTREX.
- LAS1L is functionally linked, without direction, to [same complex, shared input] BOP1, NOL9, PES1, WDR12.
- LAS1L is functionally linked, without direction, to [same reaction] DDX21, EBNA1BP2, GNL3.